EC 5.3.1.24: phosphoribosylanthranilate isomerase (BRENDA) (part 1 of 3)
Reaction: N-(5-phospho-beta-D-ribosyl)anthranilate = 1-(2-carboxyphenylamino)-1-deoxy-D-ribulose 5-phosphate
Class: Isomerases > Intramolecular oxidoreductases > Interconverting aldoses and ketoses, and related compounds
Synonyms: IGPS:PRAI (indole-3-glycerol-phosphate synthetase/N-5'-phosphoribosylanthranilate isomerase complex), isomerase, phosphoribosylanthranilate, More, N-(5'-phosphoribosyl)anthranilate isomerase, N-(5'-phosphoribosyl)anthranilate isomerase/dehydratase, N-(5-phospho-beta-D-ribosyl)anthranilate ketol-isomerase, N-5’-phosphoribosylanthranilate isomerase, PAI, PfTrpF, phosphoribosyl anthranilate isomerase, phosphoribosyl isomerase A, phosphoribosylanthranilate isomerase, PRA isomerase, PRAI, PRAI-LoxP, PRAI[ML256-452], PriA, PurF(I198V), Trp1p, TrpF, TrpFCtL2, TtPRAI, xPRAI
BRENDA pathways: tryptophan metabolism
KEGG pathways: Biosynthesis of secondary metabolites; Phenylalanine, tyrosine and tryptophan biosynthesis
MetaCyc pathways: L-tryptophan biosynthesis

Protein:
- Bacillus subtilis T3, Serratia marcescens HY, Coprinopsis lagopus, Escherichia coli, Pisum sativum, Zea mays, Escherichia coli W3110 / ATCC 27325, Saccharomyces cerevisiae, Saccharomyces cerevisiae xPRAI, Haloferax volcanii, Streptomyces coelicolor, Escherichia coli M15, Thermotoga maritima [Hoch 1979, Potts 1972, Huetter 1986, Hankins 1976, Kirschner 1987, Hommel 1995, Bisswanger 1979, Lam 1992, Wright 2004, Cottier 2006, Patrick 2008, Akanuma 2008, Akanuma 2011, Evran 2012, Reisinger 2012]
- a fragment of the beta subunit of the multifunctional alpha2beta2 anthranilate synthetase complex has PRA isomerase and indole-3-glycerol phosphate synthetase activities, organization of the functional domains of the compex; Neurospora crassa [Walker 1986]
- bifunctional indole-3-glycerol-phosphate synthetase/PRA isomerase complex; Citrobacter freundii, Citrobacter freundii NCTC 6021, Pectobacterium carotovorum, Pectobacterium carotovorum ICPB EC153, Proteus vulgaris, Serratia rubidaea, Serratia marcescens, Escherichia coli, Ogataea henricii, Ogataea henricii CCY 38-10-2 [Largen 1975, Potts 1972, Eberhard 1995, Hommel 1989, Creighton 1970, Kirschner 1987, Bisswanger 1979, Priestle 1987, Bode 1978, White 1982]
- ecotype Columbia, ecotype Wassilewskija; Arabidopsis thaliana [He 2001]
- imidazole glycerol phosphate synthase mutant enzyme forms that generate phosphoribosylanthranilate isomerase activity: D130V, D130T, D130P. Mutant form of EC 5.3.1.6 that generate phosphoribosylanthranilate isomerase activity: D127V, D127K, D127T, D127G, D127F, D127V/T164H; Thermotoga maritima [Leopoldseder 2004]
- indole-3-glycerol-phosphate synthetase and PRA isomerase form an easily dissociable multienzyme complex; [Brevibacterium] flavum [Kirschner 1987]
- monofunctional enzyme; Thermotoga maritima [Thoma 2000, Sterner 1996, Sterner 2001]
- multienzyme complex, in which one of the two different subunits carries three catalytic functions, including PRA isomerase and indole-3-glycerol-phosphate synthetase; Aspergillus nidulans, Neurospora crassa [Kirschner 1987]
- multienzyme complex, in which one of the two different subunits carries three catalytic functions, including PRA isomerase and indole-3-glycerol-phosphate synthetase; component IIb of the anthranilate synthetase complex with PRA isomerase and indole-3-glycerol phosphate synthetase activities; Neurospora crassa [Arroyo-Begovich 1973]
- multifunctional indole-3-glycerol-phosphate synthetase/PRA isomerase complex; Aspergillus nidulans, Coprinopsis radiata, Neurospora crassa, Schizosaccharomyces pombe, Salmonella enterica subsp. enterica serovar Typhimurium [Huetter 1986, Kirschner 1987]
- naturally monofunctional enzyme; Saccharomyces cerevisiae [Hommel 1989]
- not associated with indole-3-glycerol-phosphate synthetase; Bacillus subtilis, Acinetobacter calcoaceticus, Pseudomonas putida [Hoch 1979, Kirschner 1987]
- separate enzyme encoded by an independent gene, not associated with indole-3-glycerol-phosphate synthetase; Saccharomyces cerevisiae [Huetter 1986]
- separate enzyme encoded by an independent gene, not associated with indole-3-glycerol-phosphate synthetase; transformant strain RH218 (YARp1); Saccharomyces cerevisiae [Braus 1988]
- strain ATCC 13137, bifunctional indole-3-glycerol-phosphate synthetase/PRA isomerase complex; Aeromonas caviae [Largen 1975]
- xPRAI; Saccharomyces cerevisiae, Saccharomyces cerevisiae xPRAI [Eberhard 1995]
- A0A0H4BJU5; Saccharomycopsis fibuligera [Park 2015]
- priA (P16250); Streptomyces coelicolor [Noda-Garcia 2010]
- TRP1 (P24920) (bifunctional indole-3-glycerol-phosphate synthetase/PRA isomerase complex); Phytophthora parasitica [Karlovsky 1991]
- trp1 (Q873X5); Metarhizium anisopliae [Staats 2004]
- trpC (P00909); Escherichia coli [Ochoa-Leyva 2009, Setiyaputra 2011]
- trpF (B0B7P4) (bifunctional enzyme, additionally catalyes the reaction of EC 4.2.1.160); Chlamydia trachomatis, Chlamydia trachomatis ATCC VR-902B [Adams 2014]
- trpF (P83825); Thermus thermophilus HB8 [Taka 2005]
- trpF (Q56320) (monofunctional enzyme); Thermotoga maritima [Henn-Sax 2002]
- trpF (Q56320) (trpF (Q56320): monofunctional enzyme; trpF (Q56320): Protein Data Bank: 1NSJ); Thermotoga maritima [Hennig 1997]
- trpF (Q8U092); Pyrococcus furiosus [Repo 2012]
- trpF (Q9YGB1); Thermococcus kodakarensis [Perveen 2016]

Reaction and mechanism:
- N-(5-phospho-beta-D-ribosyl)anthranilate = 1-(2-carboxyphenylamino)-1-deoxy-D-ribulose 5-phosphate (catalytic mechanism); Thermotoga maritima [Henn-Sax 2002]
- N-(5-phospho-beta-D-ribosyl)anthranilate = 1-(2-carboxyphenylamino)-1-deoxy-D-ribulose 5-phosphate catalytic mechanism; Escherichia coli, Saccharomyces cerevisiae [Hommel 1995]
- N-(5-phospho-beta-D-ribosyl)anthranilate = 1-(2-carboxyphenylamino)-1-deoxy-D-ribulose 5-phosphate kinetic mechanism; Escherichia coli, Saccharomyces cerevisiae [Hommel 1995]

Natural substrates and products:
- the enzyme is essential for cell proliferation in the absence of tryptophan; Saccharomyces cerevisiae [Cottier 2006]
- 2,5-diamino-6-(5-phospho-D-ribosylamino)pyrimidin-4(3H)-one -> 7,8-dihydroneopterin 3'-phosphate + H2O; Chlamydia trachomatis, Chlamydia trachomatis ATCC VR-902B [Adams 2014]
- N-(5-phospho-beta-D-ribosyl)anthranilate -> 1-(2-carboxyphenylamino)-1-deoxy-D-ribulose 5-phosphate; Streptomyces coelicolor, Thermotoga maritima [Noda-Garcia 2010, Evran 2012, Reisinger 2012]
- N-(5-phospho-beta-D-ribosyl)anthranilate -> 1-(2-carboxyphenylamino)-1-deoxy-D-ribulose 5-phosphate (fourth step in tryptophan biosynthesis); Salmonella enterica subsp. enterica serovar Typhimurium, Bacillus subtilis, Escherichia coli, Aspergillus nidulans, Neurospora crassa, Pseudomonas putida, Acinetobacter calcoaceticus, Serratia marcescens, [Brevibacterium] flavum, Escherichia coli W3110 / ATCC 27325, Thermotoga maritima [Kirschner 1987, Thoma 2000, Sterner 1996, Sterner 2001]
- N-(5-phospho-beta-D-ribosyl)anthranilate -> 1-(2-carboxyphenylamino)-1-deoxy-D-ribulose 5-phosphate (involved in tryptophan biosynthesis from chorismate); Bacillus subtilis, Bacillus subtilis T3, Proteus vulgaris, Aeromonas caviae, Pectobacterium carotovorum, Citrobacter freundii, Serratia rubidaea, Serratia marcescens, Serratia marcescens HY, Escherichia coli, Saccharomyces cerevisiae, Saccharomyces cerevisiae xPRAI, Aspergillus nidulans, Neurospora crassa, Schizosaccharomyces pombe, Coprinopsis lagopus, Coprinopsis radiata, Salmonella enterica subsp. enterica serovar Typhimurium, Pseudomonas putida, Acinetobacter calcoaceticus, [Brevibacterium] flavum, Escherichia coli W3110 / ATCC 27325, Phytophthora parasitica, Haloferax volcanii, Ogataea henricii, Ogataea henricii CCY 38-10-2, Thermotoga maritima, Arabidopsis thaliana [Hoch 1979, Largen 1975, Potts 1972, Eberhard 1995, Hommel 1989, Creighton 1970, Huetter 1986, Braus 1988, Kirschner 1987, Bisswanger 1979, Priestle 1987, Karlovsky 1991, Lam 1992, Bode 1978, White 1982, Sterner 1996, He 2001, Henn-Sax 2002]
- N-(5-phospho-beta-D-ribosyl)anthranilate -> 1-(2-carboxyphenylamino)-1-deoxy-D-ribulose 5-phosphate (third step in tryptophan biosynthesis); Escherichia coli, Saccharomyces cerevisiae, Aspergillus nidulans, Neurospora crassa, Schizosaccharomyces pombe, Coprinopsis lagopus, Coprinopsis radiata [Creighton 1970, Huetter 1986, Braus 1988]
- N-(5-phospho-beta-D-ribosyl)anthranilate; comment, then products: involved in tryptophan biosynthesis from chorismate 1-(2-carboxyphenylamino)-1-deoxy-D-ribulose 5-phosphate; Escherichia coli, Saccharomyces cerevisiae, Saccharomyces cerevisiae xPRAI [Hommel 1995]
- N-(5-phospho-beta-D-ribosyl)anthranilate; comment, then products: third step in tryptophan biosynthesis 1-(2-carboxyphenylamino)-1-deoxy-D-ribulose 5-phosphate; Escherichia coli, Saccharomyces cerevisiae, Saccharomyces cerevisiae xPRAI [Hommel 1995]

Substrates and products:
- besides phosphoribosyl anthranilate isomerase activity, enzyme is involved in folate synthesis, reaction of EC 4.2.1.160; Chlamydia trachomatis, Chlamydia trachomatis ATCC VR-902B [Adams 2014]
- N-(5-phospho-beta-D-ribosyl)anthranilate -> 1-(2-carboxyphenylamino)-1-deoxy-D-ribulose 5-phosphate; Bacillus subtilis, Bacillus subtilis T3, Proteus vulgaris, Aeromonas caviae, Pectobacterium carotovorum, Citrobacter freundii, Serratia rubidaea, Pectobacterium carotovorum ICPB EC153, Citrobacter freundii NCTC 6021, Serratia marcescens, Serratia marcescens HY, Escherichia coli, Saccharomyces cerevisiae, Saccharomyces cerevisiae xPRAI, Aspergillus nidulans, Neurospora crassa, Schizosaccharomyces pombe, Coprinopsis lagopus, Coprinopsis radiata, Pisum sativum, Zea mays, Escherichia coli W3110 / ATCC 27325, Phytophthora parasitica, Haloferax volcanii, Ogataea henricii, Ogataea henricii CCY 38-10-2, Arabidopsis thaliana, Escherichia coli M15 [Hoch 1979, Largen 1975, Potts 1972, Eberhard 1995, Hommel 1989, Creighton 1970, Huetter 1986, Hankins 1976, Arroyo-Begovich 1973, Bisswanger 1979, Walker 1986, Karlovsky 1991, Lam 1992, Bode 1978, White 1982, He 2001, Patrick 2008, Akanuma 2008, Setiyaputra 2011]
- N-(5-phospho-beta-D-ribosyl)anthranilate -> 1-(2-carboxyphenylamino)-1-deoxy-D-ribulose 5-phosphate (enzyme structure); Thermotoga maritima [Thoma 2000, Hennig 1997]
- N-(5-phospho-beta-D-ribosyl)anthranilate -> 1-(2-carboxyphenylamino)-1-deoxy-D-ribulose 5-phosphate (high catalytic efficiency); Thermotoga maritima [Hennig 1997, Henn-Sax 2002]
- N-(5-phospho-beta-D-ribosyl)anthranilate -> 1-(2-carboxyphenylamino)-1-deoxy-D-ribulose 5-phosphate (imidazole glycerol phosphate synthase mutant enzyme forms that generate phosphoribosylanthranilate isomerase activity: D130V, D130T, D130P. Mutant form of EC 5.3.1.6 that generate phosphoribosylanthranilate isomerase activity: D127V, D127K, D127T, D127G, D127F, D127V/T164H); Thermotoga maritima [Leopoldseder 2004]
- N-(5-phospho-beta-D-ribosyl)anthranilate -> 1-(2-carboxyphenylamino)-1-deoxy-D-ribulose 5-phosphate (reaction mechanism involving general acid-base catalysis and a Schiff base intermediate, Cys-7 and Asp-126 are important for the reaction); Thermotoga maritima [Henn-Sax 2002]
- N-(5-phospho-beta-D-ribosyl)anthranilate -> 1-(2-carboxyphenylamino)-1-deoxy-D-ribulose 5-phosphate (structure of the indole-3-glycerol-phosphate synthetase/PRA isomerase complex, 2 well-defined functional domains: N-terminal indole-3-glycerol-phosphate synthetase, residues 1-255, and C-terminal PRA isomerase, residues 256-452, with limited noncovalent contacts between the domains, the two reactions are catalyzed independently from each other); Escherichia coli [Priestle 1987]
- N-(5-phospho-beta-D-ribosyl)anthranilate => 1-(2-carboxyphenylamino)-1-deoxy-D-ribulose 5-phosphate; Saccharomyces cerevisiae, Salmonella enterica subsp. enterica serovar Typhimurium, Bacillus subtilis, Aspergillus nidulans, Neurospora crassa, Pseudomonas putida, Acinetobacter calcoaceticus, Serratia marcescens, [Brevibacterium] flavum, Thermotoga maritima [Braus 1988, Kirschner 1987, Sterner 2001]
- N-(5-phospho-beta-D-ribosyl)anthranilate => 1-(2-carboxyphenylamino)-1-deoxy-D-ribulose 5-phosphate (high catalytic efficiency); Thermotoga maritima [Sterner 1996]
- N-(5-phospho-beta-D-ribosyl)anthranilate => 1-(2-carboxyphenylamino)-1-deoxy-D-ribulose 5-phosphate (structure of the indole-3-glycerol-phosphate synthetase/PRA isomerase complex, 2 well-defined functional domains: N-terminal indole-3-glycerol-phosphate synthetase, residues 1-255, and C-terminal PRA isomerase, residues 256-452, with limited noncovalent contacts between the domains, the two reactions are catalyzed independently from each other); Escherichia coli, Escherichia coli W3110 / ATCC 27325 [Kirschner 1987]
- N-(5-phospho-beta-D-ribosyl)anthranilate involved in tryptophan biosynthesis from chorismate; products: 1-(2-carboxyphenylamino)-1-deoxy-D-ribulose 5-phosphate; Escherichia coli, Saccharomyces cerevisiae, Saccharomyces cerevisiae xPRAI [Hommel 1995]
- N-(5-phospho-beta-D-ribosyl)anthranilate mechanism; products: 1-(2-carboxyphenylamino)-1-deoxy-D-ribulose 5-phosphate enolamine is the first product, which then tautomerizes to the alpha-amino ketone; Escherichia coli, Saccharomyces cerevisiae, Saccharomyces cerevisiae xPRAI [Hommel 1995]
- N-(5-phospho-beta-D-ribosyl)anthranilate thermodynamic equilibrium strongly favors the product; products: 1-(2-carboxyphenylamino)-1-deoxy-D-ribulose 5-phosphate enolamine is the first product, which then tautomerizes to the alpha-amino ketone; Saccharomyces cerevisiae, Saccharomyces cerevisiae xPRAI [Hommel 1995]
- N-(5-phospho-beta-D-ribosyl)anthranilate third step in tryptophan biosynthesis; products: 1-(2-carboxyphenylamino)-1-deoxy-D-ribulose 5-phosphate; Escherichia coli, Saccharomyces cerevisiae, Saccharomyces cerevisiae xPRAI [Hommel 1995]

Inhibitors (-):
- chemically synthesized N-(5-phospho-beta-D-ribosyl)anthranilate contains inhibitors, but not if it is generated by anthranilate phosphoribosyltransferase; Escherichia coli [Hommel 1989]
- not inhibited by indoleglycerol phosphate; Escherichia coli [Eberhard 1995]
- 1-(2-carboxyphenylamino)-1-deoxy-D-ribulose 5-phosphate (product inhibition); Escherichia coli [Eberhard 1995]
- CoCl2 (0.001 mM, 20% inhibition); Ogataea henricii [Bode 1978]
- CuSO4 (0.001 mM, 100% inhibition); Ogataea henricii [Bode 1978]
- MnCl2 (0.001 mM, 45% inhibition); Ogataea henricii [Bode 1978]
- reduced 1-(2-carboxyphenylamino)-1-deoxy-D-ribulose 5-phosphate; Acinetobacter calcoaceticus, Bacillus subtilis, [Brevibacterium] flavum, Escherichia coli, Pseudomonas putida, Salmonella enterica subsp. enterica serovar Typhimurium, Serratia marcescens [Kirschner 1987, Priestle 1987]
- reduced 1-(2-carboxyphenylamino)-1-deoxy-D-ribulose 5-phosphate (binds reversibly; competitive inhibitor); Thermotoga maritima [Sterner 1996]
- reduced 1-(2-carboxyphenylamino)-1-deoxy-D-ribulose 5-phosphate (competitive inhibitor); Escherichia coli, Saccharomyces cerevisiae [Eberhard 1995]
- reduced 1-(2-carboxyphenylamino)-1-deoxy-D-ribulose 5-phosphate competitive inhibitor; Escherichia coli, Saccharomyces cerevisiae [Hommel 1995]

Ki:
- 0.0022 mM for reduced 1-(2-carboxyphenylamino)-1-deoxy-D-ribulose 5-phosphate (recombinant xPRAI, expressed in Escherichia coli); Saccharomyces cerevisiae [Eberhard 1995]
- 0.0065 mM for reduced 1-(2-carboxyphenylamino)-1-deoxy-D-ribulose 5-phosphate (25°C, bifunctional IGPS:PRAI); Escherichia coli [Eberhard 1995]
- 0.0068 mM for reduced 1-(2-carboxyphenylamino)-1-deoxy-D-ribulose 5-phosphate (25°C, monomeric domain PRAI[ML256-452]); Escherichia coli [Eberhard 1995]

KM:
- increasing the pH from 7.5 to 8.6 increases the Km; Escherichia coli [Hommel 1989]
- 0.00028 mM for N-(5-phospho-beta-D-ribosyl)anthranilate (pH 7.5, 25°C, dimer); Thermotoga maritima [Thoma 2000, Sterner 1996, Hennig 1997, Sterner 2001, Henn-Sax 2002]
- 0.00028 mM for N-(5-phospho-beta-D-ribosyl)anthranilate (wild type enzyme, in 50 mM HEPES, pH 7.5, at 25°C); Thermotoga maritima [Reisinger 2012]
- 0.00039 mM for N-(5-phospho-beta-D-ribosyl)anthranilate (pH 7.5, 45°C, dimer); Thermotoga maritima [Sterner 1996, Sterner 2001]
- 0.00073 mM for N-(5-phospho-beta-D-ribosyl)anthranilate (pH 7.5, 60°C, dimer); Thermotoga maritima [Sterner 1996, Sterner 2001]
- 0.00103 mM for N-(5-phospho-beta-D-ribosyl)anthranilate (pH 7.5, 80°C, dimer); Thermotoga maritima [Sterner 1996, Sterner 2001]
- 0.004 mM for N-(5-phospho-beta-D-ribosyl)anthranilate (PriA, PRA isomerase activity); Streptomyces coelicolor [Noda-Garcia 2010]
- 0.004-0.005 mM for N-(5-phospho-beta-D-ribosyl)anthranilate (30°C); Saccharomyces cerevisiae [Braus 1988]
- 0.0047 mM for N-(5-phospho-beta-D-ribosyl)anthranilate (25°C, monomeric domain PRAI[ML256-452]); Escherichia coli [Eberhard 1995]
- 0.0049 mM for N-(5-phospho-beta-D-ribosyl)anthranilate; Escherichia coli [Creighton 1970]
- 0.0049 mM for N-(5-phospho-beta-D-ribosyl)anthranilate (25°C, bifunctional IGPS:PRAI); Escherichia coli [Eberhard 1995, Hommel 1989]
- 0.0049 mM for N-(5-phospho-beta-D-ribosyl)anthranilate (pH 7.5); Escherichia coli [Hommel 1989]
- 0.005 mM for N-(5-phospho-beta-D-ribosyl)anthranilate (PriA, PRA isomerase activity); Streptomyces coelicolor [Noda-Garcia 2010]
- 0.007 mM for N-(5-phospho-beta-D-ribosyl)anthranilate (pH 7.5, 20°C); Escherichia coli [Kirschner 1987]
- 0.0083 mM for N-(5-phospho-beta-D-ribosyl)anthranilate (PriA mutant R19A, PRA isomerase activity); Streptomyces coelicolor [Noda-Garcia 2010]
- 0.018 mM for N-(5-phospho-beta-D-ribosyl)anthranilate (mutant enzyme D130V/D176V, in 50 mM HEPES, pH 7.5, at 25°C); Thermotoga maritima [Reisinger 2012]
- 0.019 mM for N-(5-phospho-beta-D-ribosyl)anthranilate (mutant enzyme D127V/D173V, in 50 mM HEPES, pH 7.5, at 25°C); Thermotoga maritima [Reisinger 2012]
- 0.026 mM for N-(5-phospho-beta-D-ribosyl)anthranilate (pH 7.5, 25°C, D127G, mutant form of EC 5.3.1.6); Thermotoga maritima [Leopoldseder 2004]
- 0.03 mM for N-(5-phospho-beta-D-ribosyl)anthranilate (pH 7.5, 25°C, D127K, mutant form of EC 5.3.1.6); Thermotoga maritima [Leopoldseder 2004]
- 0.036 mM for N-(5-phospho-beta-D-ribosyl)anthranilate (mutant enzyme D127V/D169V, in 50 mM HEPES, pH 7.5, at 25°C); Thermotoga maritima [Reisinger 2012]
- 0.036 mM for N-(5-phospho-beta-D-ribosyl)anthranilate (mutant enzyme D169V, in 50 mM HEPES, pH 7.5, at 25°C); Thermotoga maritima [Reisinger 2012]
- 0.04 mM for N-(5-phospho-beta-D-ribosyl)anthranilate (pH 7.5, 25°C, D130P, mutant form of imidazole glycerol phosphate synthase); Thermotoga maritima [Leopoldseder 2004]
- 0.041 mM for N-(5-phospho-beta-D-ribosyl)anthranilate (pH 7.5, 25°C, D127F, mutant form of EC 5.3.1.6); Thermotoga maritima [Leopoldseder 2004]
- 0.043 mM for N-(5-phospho-beta-D-ribosyl)anthranilate (pH 7.5, 25°C, D127T, mutant form of EC 5.3.1.6); Thermotoga maritima [Leopoldseder 2004]
- 0.045 mM for N-(5-phospho-beta-D-ribosyl)anthranilate (pH 7.5, 25°C, D130T, mutant form of imidazole glycerol phosphate synthase); Thermotoga maritima [Leopoldseder 2004]
- 0.051 mM for N-(5-phospho-beta-D-ribosyl)anthranilate (pH 7.5, 25°C, D127V/T164H, mutant form of EC 5.3.1.6); Thermotoga maritima [Leopoldseder 2004]
- 0.053 mM for N-(5-phospho-beta-D-ribosyl)anthranilate (mutant enzyme D173V, in 50 mM HEPES, pH 7.5, at 25°C); Thermotoga maritima [Reisinger 2012]
- 0.074 mM for N-(5-phospho-beta-D-ribosyl)anthranilate (mutant enzyme D127V, in 50 mM HEPES, pH 7.5, at 25°C); Thermotoga maritima [Reisinger 2012]
- 0.074 mM for N-(5-phospho-beta-D-ribosyl)anthranilate (mutant enzyme D130V, in 50 mM HEPES, pH 7.5, at 25°C); Thermotoga maritima [Reisinger 2012]
- 0.074 mM for N-(5-phospho-beta-D-ribosyl)anthranilate (pH 7.5, 25°C, D127V, mutant form of EC 5.3.1.6); Thermotoga maritima [Leopoldseder 2004]
- 0.074 mM for N-(5-phospho-beta-D-ribosyl)anthranilate (pH 7.5, 25°C, D130V, mutant form of imidazole glycerol phosphate synthase); Thermotoga maritima [Leopoldseder 2004]
- 0.28 mM for N-(5-phospho-beta-D-ribosyl)anthranilate (in 50 mM HEPES, pH 7.5 at 25°C); Thermotoga maritima [Evran 2012]
- 1.3 mM for N-(5-phospho-beta-D-ribosyl)anthranilate (pH 7.6); Ogataea henricii [Bode 1978]

kcat:
- values for PRAI variants; Thermotoga maritima [Thoma 2000]
- 0.000092 s-1 for N-(5-phospho-beta-D-ribosyl)anthranilate (pH 7.5, 25°C, D130T, mutant form of imidazole glycerol phosphate synthase); Thermotoga maritima [Leopoldseder 2004]
- 0.00018 s-1 for N-(5-phospho-beta-D-ribosyl)anthranilate (pH 7.5, 25°C, D130V, mutant form of imidazole glycerol phosphate synthase); Thermotoga maritima [Leopoldseder 2004]
- 0.000183 s-1 for N-(5-phospho-beta-D-ribosyl)anthranilate (mutant enzyme D130V, in 50 mM HEPES, pH 7.5, at 25°C); Thermotoga maritima [Reisinger 2012]
- 0.00022 s-1 for N-(5-phospho-beta-D-ribosyl)anthranilate (pH 7.5, 25°C, D130P, mutant form of imidazole glycerol phosphate synthase); Thermotoga maritima [Leopoldseder 2004]
- 0.000283 s-1 for N-(5-phospho-beta-D-ribosyl)anthranilate (mutant enzyme D173V, in 50 mM HEPES, pH 7.5, at 25°C); Thermotoga maritima [Reisinger 2012]
- 0.0012 s-1 for N-(5-phospho-beta-D-ribosyl)anthranilate (mutant enzyme D130V/D176V, in 50 mM HEPES, pH 7.5, at 25°C); Thermotoga maritima [Reisinger 2012]
- 0.0013 s-1 for N-(5-phospho-beta-D-ribosyl)anthranilate (pH 7.5, 25°C, D127G, mutant form of EC 5.3.1.6); Thermotoga maritima [Leopoldseder 2004]
- 0.0017 s-1 for N-(5-phospho-beta-D-ribosyl)anthranilate (pH 7.5, 25°C, D127K, mutant form of EC 5.3.1.6); Thermotoga maritima [Leopoldseder 2004]
- 0.0023 s-1 for N-(5-phospho-beta-D-ribosyl)anthranilate (pH 7.5, 25°C, D127F, mutant form of EC 5.3.1.6); Thermotoga maritima [Leopoldseder 2004]
- 0.0027 s-1 for N-(5-phospho-beta-D-ribosyl)anthranilate (pH 7.5, 25°C, D127T, mutant form of EC 5.3.1.6); Thermotoga maritima [Leopoldseder 2004]
- 0.0086 s-1 for N-(5-phospho-beta-D-ribosyl)anthranilate (pH 7.5, 25°C, D127V, mutant form of EC 5.3.1.6); Thermotoga maritima [Leopoldseder 2004]
- 0.009 s-1 for N-(5-phospho-beta-D-ribosyl)anthranilate (mutant enzyme D127V, in 50 mM HEPES, pH 7.5, at 25°C); Thermotoga maritima [Reisinger 2012]
- 0.009 s-1 for N-(5-phospho-beta-D-ribosyl)anthranilate (pH 7.5, 25°C, D127V/T164H, mutant form of EC 5.3.1.6); Thermotoga maritima [Leopoldseder 2004]
- 0.028 s-1 for N-(5-phospho-beta-D-ribosyl)anthranilate (mutant enzyme D169V, in 50 mM HEPES, pH 7.5, at 25°C); Thermotoga maritima [Reisinger 2012]
- 0.032 s-1 for N-(5-phospho-beta-D-ribosyl)anthranilate (mutant enzyme D127V/D173V, in 50 mM HEPES, pH 7.5, at 25°C); Thermotoga maritima [Reisinger 2012]
- 0.522 s-1 for N-(5-phospho-beta-D-ribosyl)anthranilate (mutant enzyme D127V/D169V, in 50 mM HEPES, pH 7.5, at 25°C); Thermotoga maritima [Reisinger 2012]
- 1.4 s-1 for N-(5-phospho-beta-D-ribosyl)anthranilate (PriA mutant R19A, PRA isomerase activity); Streptomyces coelicolor [Noda-Garcia 2010]
- 12 s-1 for N-(5-phospho-beta-D-ribosyl)anthranilate (PriA, PRA isomerase activity); Streptomyces coelicolor [Noda-Garcia 2010]
- 13.5 s-1 for N-(5-phospho-beta-D-ribosyl)anthranilate (pH 7.5, 45°C, dimer); Thermotoga maritima [Sterner 1996, Sterner 2001]
- 130 s-1 for N-(5-phospho-beta-D-ribosyl)anthranilate (pH 7.5, 80°C, dimer); Thermotoga maritima [Sterner 1996, Sterner 2001]
- 3.4 s-1 for N-(5-phospho-beta-D-ribosyl)anthranilate (PriA, PRA isomerase activity); Streptomyces coelicolor [Noda-Garcia 2010]
- 3.7 s-1 for N-(5-phospho-beta-D-ribosyl)anthranilate (in 50 mM HEPES, pH 7.5 at 25°C); Thermotoga maritima [Evran 2012]
- 3.7 s-1 for N-(5-phospho-beta-D-ribosyl)anthranilate (pH 7.5, 25°C, dimer); Thermotoga maritima [Thoma 2000, Sterner 1996, Sterner 2001, Henn-Sax 2002]
- 3.7 s-1 for N-(5-phospho-beta-D-ribosyl)anthranilate (wild type enzyme, in 50 mM HEPES, pH 7.5, at 25°C); Thermotoga maritima [Reisinger 2012]
- 32 s-1 for N-(5-phospho-beta-D-ribosyl)anthranilate (25°C, monomeric domain PRAI[ML256-452]); Escherichia coli [Eberhard 1995]
- 38.5 s-1 for N-(5-phospho-beta-D-ribosyl)anthranilate (pH 7.5, 60°C, dimer); Thermotoga maritima [Sterner 1996, Sterner 2001]
- 39 s-1 for N-(5-phospho-beta-D-ribosyl)anthranilate (pH 7.5, 20°C); Escherichia coli [Kirschner 1987]
- 40 s-1 for N-(5-phospho-beta-D-ribosyl)anthranilate (25°C); Escherichia coli [Eberhard 1995]
- 40 s-1 for N-(5-phospho-beta-D-ribosyl)anthranilate (bifunctional IGPS:PRAI); Escherichia coli [Eberhard 1995, Hommel 1989]
- 50 s-1 for N-(5-phospho-beta-D-ribosyl)anthranilate; Escherichia coli [Creighton 1970]
- 50-60 s-1 for N-(5-phospho-beta-D-ribosyl)anthranilate (30°C); Saccharomyces cerevisiae [Braus 1988]

References:
[Hoch 1979] Hoch, S.O. Isolation and characterization of two tryptophan biosynthetic enzymes, indoleglycerol phosphate synthase and phosphoribosyl anthranilate isomerase, from Bacillus subtilis (1979), J. Bacteriol., 139, 362-368.
[Largen 1975] Largen, M.; Belser, W.L. Tryptophan biosynthetic pathway in the Enterobacteriaceae: some physical properties of the enzymes (1975), J. Bacteriol., 121, 239-249.
[Potts 1972] Potts, J.M.; Drapeau, G.R. Partial characterization of phosphoribosyl transferase, phosphoribosyl anthranilate isomerase, and indole glycerol phosphate synthase from Serratia marcescens (1972), J. Bacteriol., 111, 334-339.
[Eberhard 1995] Eberhard, M.; Tsai-Pflugfelder, M.; Bolewska, K.; Hommel, U.; Kirschner, K. Indoleglycerol phosphate synthase - phosphoribosyl anthranilate isomerase: comparison of the bifunctional enzyme from Escherichia coli with engineered monofunctional domains (1995), Biochemistry, 34, 5419-5428.
[Hommel 1989] Hommel, U.; Lustig, A.; Kirschner, K. Purification and characterization of yeast anthranilate phosphoribosyltransferase (1989), Eur. J. Biochem., 180, 33-40.
[Creighton 1970] Creighton, T.E.; Yanofsky, C. Chorismate to tryptophan (Escherichia coli) - anthranilate synthethase, PR transferase; PRA isomerase, InGP synthetase, tryptophan synthetase (1970), Methods Enzymol., 17A, 365-380.
[Huetter 1986] Huetter, R.; Niederberger, P.; DeMoss, J.A. Tryptophan biosynthetic genes in eukaryotic microorganisms (1986), Annu. Rev. Microbiol., 40, 55-77.
[Braus 1988] Braus, G.H.; Luger, K.; Paravicini, G.; Schmidheini, T.; Kirschner, K.; Huetter, R. The role of the TRP1 gene in tryptophan biosynthesis (1988), J. Biol. Chem., 263, 7868-7875.
[Hankins 1976] Hankins, C.N.; Largen, M.T.; Mills, S.E. Some physical characteristics of the enzymes of L-tryptophan biosynthesis in higher plants (1976), Plant Physiol., 57, 101-104.
[Kirschner 1987] Kirschner, K.; Szadkowski, H.; Jardetzky, T.S.; Hager, V. Phosphoribosylanthranilate isomerase-indoleglycerol-phosphate synthase from Escherichia coli (1987), Methods Enzymol., 142, 386-397.
[Hommel 1995] Hommel, U.; Eberhard, M.; Kirschner, K. Phosphoribosyl anthranilate isomerase catalyzes a reversible amadori reaction (1995), Biochemistry, 34, 5429-5439.
[Arroyo-Begovich 1973] Arroyo-Begovich, A.; DeMoss, J.A. The isolation of the components of the anthranilate synthetase complex from Neurospora crassa (1973), J. Biol. Chem., 248, 1262-1267.
[Bisswanger 1979] Bisswanger, H.; Kirschner, K.; Cohn, W.; Hager, V.; Hansson, E. N-(5-Phosphoribosyl)anthranilate isomerase-indoleglycerol-phosphate synthase. 1. A Substrate analogue binds to two different binding sites on the bifunctional enzyme from Escherichia coli (1979), Biochemistry, 18, 5946-5953.
[Priestle 1987] Priestle, J.P.; Gruetter, M.G.; White, J.L.; Vincent, M.G.; Kania, M; Wilson, E.; Jardetzky, T.S.; Kirschner, K.; Jansonius, J.N. Three-dimensional structure of the bifunctional enzyme N-(5'-phosphoribosyl)anthranilate isomerase-indole-3-glycerol-phosphate synthase from Escherichia coli (1987), Proc. Natl. Acad. Sci. USA, 84, 5690-5694.
[Walker 1986] Walker, M.S.; DeMoss, J.A. Organisation of the functional domains of anthranilate synthase from Neurospora crassa (1986), J. Biol. Chem., 261, 16073-16077.
[Karlovsky 1991] Karlovsky, P.; Prell, H.H. The TRP1 gene of Phytophora parasitica encoding indole-3-glycerolphosphate synthase-N-(5'-phossphoribosyl)anthranilate isomerase: structure and evolutionary distance from homologous fungal genes (1991), Gene, 109, 161-165.
[Lam 1992] Lam, W.L.; Logan, S.M.; Doolittle, W.F. Genes for tryptophan biosynthesis in the halophilic archaebacterium Haloferax volcanii: the trpDFEG cluster (1992), J. Bacteriol., 174, 1694-1697.
[Bode 1978] Bode, R.; Birnbaum, D. Die Enzyme der Biosynthese aromatischer Aminos„uren bei Hansenula henricii: Phosohoribosyl-Anthranilate-Isomerase und Indolglycerin-Phosphate-Synthase (E:C:4.1.1.48) (1978), Z. Allg. Mikrobiol., 9, 629-635.
[White 1982] White, J.L.; Gruetter, M.G.; Wilson, E.; Thaller, C.; Ford, G.C.; Smit, J.D.G.; Jansonius, J.N.; Kirschner, K. Crystallization and preliminary X-ray crystallographic data of the bifunctional enzyme phosphoribosyl-anthranilate isomerase-indole-3-glycerol-phosphate synthase from Escherichia coli (1982), FEBS Lett., 148, 87-90.
[Thoma 2000] Thoma, R.; Hennig, M.; Sterner, R.; Kirschner, K. Structure and function of mutationally generated monomers of dimeric phosphoribosylanthranilate isomerase from Thermotoga maritima (2000), Structure, 8, 265-276.
[Sterner 1996] Sterner, R.; Kleemann, G.R.; Szadkowski, H.; Lustig, A.; Hennig, M.; Kirschner, K. Phosphoribosyl anthranilate isomerase from Thermotoga maritima is an extremely stable and active homodimer (1996), Protein Sci., 5, 2000-2008.
[He 2001] He, Y.; Li, J. Differential expression of triplicate phosphoribosylanthranilate isomerase isogenes in the tryptophan biosynthetic pathway of Arabidopsis thaliana (L.) Heynh. (2001), Planta, 212, 641-647.
[Hennig 1997] Hennig, M.; Sterner, R.; Kirschner, K.; Jansonius, J.N. Crystal structure at 2.0 A resolution of phosphoribosyl anthranilate isomerase from the hyperthermophile Thermotoga maritima: possible determinants of protein stability (1997), Biochemistry, 36, 6009-6016.
[Sterner 2001] Sterner, R.; Merz, A.; Thoma, R.; Kirschner, K. Phosphoribosylanthranilate isomerase and indoleglycerol-phosphate synthase: tryptophan biosynthetic enzymes from Thermotoga maritima (2001), Methods Enzymol., 331, 270-280.
[Henn-Sax 2002] Henn-Sax, M.; Thoma, R.; Schmidt, S.; Hennig, M.; Kirschner, K.; Sterner, R. Two (betaalpha)8-barrel enzymes of histidine and tryptophan biosynthesis have similar reaction mechanisms and common strategies for protecting their labile substrates (2002), Biochemistry, 41, 12032-12042.
[Wright 2004] Wright, H.; Barona-Gomez, F.; Hodgson, D.A.; Fueloep, V. Expression, purification and preliminary crystallographic analysis of phosphoribosyl isomerase (PriA) from Streptomyces coelicolor (2004), Acta Crystallogr. Sect. D, D60, 534-536.
[Staats 2004] Staats, C.C.; Silva, M.S.N.; Pinto, P.M.; Vainstein, M.H.; Schrank, A. The Metarhizium anisopliae trp1 gene: Cloning and regulatory analysis (2004), Curr. Microbiol., 49, 66-70.
[Taka 2005] Taka, J.; Ogasahara, K.; Jeyakanthan, J.; Kunishima, N.; Kuroishi, C.; Sugahara, M.; Yokoyama, S.; Yutani, K. Stabilization due to dimer formation of phosphoribosyl anthranilate isomerase from Thermus thermophilus HB8: X-ray Analysis and DSC experiments (2005), J. Biochem., 137, 569-578.
[Leopoldseder 2004] Leopoldseder, S.; Claren, J.; Jurgens, C.; Sterner, R. Interconverting the catalytic activities of (betaalpha)(8)-barrel enzymes from different metabolic pathways: sequence requirements and molecular analysis (2004), J. Mol. Biol., 337, 871-879.
[Cottier 2006] Cottier, V.; Barberis, A.; Luethi, U. Novel yeast cell-based assay to screen for inhibitors of human cytomegalovirus protease in a high-throughput format (2006), Antimicrob. Agents Chemother., 50, 565-571.
[Patrick 2008] Patrick, W.M.; Matsumura, I. A study in molecular contingency: glutamine phosphoribosylpyrophosphate amidotransferase is a promiscuous and evolvable phosphoribosylanthranilate isomerase (2008), J. Mol. Biol., 377, 323-336.
[Akanuma 2008] Akanuma, S.; Yamagishi, A. Experimental evidence for the existence of a stable half-barrel subdomain in the (beta/alpha)8-barrel fold (2008), J. Mol. Biol., 382, 458-466.
[Ochoa-Leyva 2009] Ochoa-Leyva, A.; Soberon, X.; Sanchez, F.; Argueello, M.; Montero-Moran, G.; Saab-Rincon, G. Protein design through systematic catalytic loop exchange in the (beta/alpha)8 fold (2009), J. Mol. Biol., 387, 949-964.
[Noda-Garcia 2010] Noda-Garcia, L.; Camacho-Zarco, A.R.; Verdel-Aranda, K.; Wright, H.; Soberon, X.; Fueloep, V.; Barona-Gomez, F. Identification and analysis of residues contained on beta --> alpha loops of the dual-substrate (beta alpha)8 phosphoribosyl isomerase A specific for its phosphoribosyl anthranilate isomerase activity (2010), Protein Sci., 19, 535-543.
[Setiyaputra 2011] Setiyaputra, S.; Mackay, J.P.; Patrick, W.M. The structure of a truncated phosphoribosylanthranilate isomerase suggests a unified model for evolution of the (betaalpha)8 barrel fold (2011), J. Mol. Biol., 408, 291-303.
[Akanuma 2011] Akanuma, S.; Yamagishi, A. Roles for the two N-terminal (beta/alpha) modules in the folding of a (beta/alpha)8-barrel protein as studied by fragmentation analysis (2011), Proteins, 79, 221-231.
[Repo 2012] Repo, H.; Oeemig, J.S.; Djupsjöbacka, J.; Iwai, H.; Heikinheimo, P. A monomeric TIM-barrel structure from Pyrococcus furiosus is optimized for extreme temperatures (2012), Acta Crystallogr. Sect. D, 68, 1479-1487.
[Evran 2012] Evran, S.; Telefoncu, A.; Sterner, R. Directed evolution of (betaalpha)8-barrel enzymes: establishing phosphoribosylanthranilate isomerisation activity on the scaffold of the tryptophan synthase alpha-subunit (2012), Protein Eng. Des. Sel., 25, 285-293.
[Reisinger 2012] Reisinger, B.; Bocola, M.; List, F.; Claren, J.; Rajendran, C.; Sterner, R. A sugar isomerization reaction established on various (betaalpha)8-barrel scaffolds is based on substrate-assisted catalysis (2012), Protein Eng. Des. Sel., 25, 751-760.
[Adams 2014] Adams, N.E; Thiaville, J.J; Proestos, J.; Juarez-Vazquez, A.L.; McCoy, A.J.; Barona-Gomez, F.; Iwata-Reuyl, D.; de Crecy-Lagard, V.; Maurelli, A.T. Promiscuous and adaptable enzymes fill "holes" in the tetrahydrofolate pathway in Chlamydia species (2014), mBio, 5, e01378-14.
[Perveen 2016] Perveen, S.; Rashid, N.; Papageorgiou, A. Crystal structure of a phosphoribosyl anthranilate isomerase from the hyperthermophilic archaeon Thermococcus kodakaraensis (2016), Acta Crystallogr. Sect. F, 72, 804-812 .
[Park 2015] Park, E.H.; Kim, M.D. Isolation of the phosphoribosyl anthranilate isomerase gene (TRP1) from starch-utilizing yeast Saccharomycopsis fibuligera (2015), J. Microbiol. Biotechnol., 25, 1324-1327 .